OptFlux repository model iAbaylyiV4: superpathway of phospholipid biosynthesis I (bacteria)
Organism: Acinetobacter baylyi ADP1
5 reactions and 6 genes.
The model file names no subsystems; reactions are grouped by the subsystem or pathway that their identifiers have in BiGG, VMH, KEGG or MetaCyc, so a group may be only a fragment of its pathway.

1. cdp-diacylglycerol--glycerol-3-phosphate 3-phosphatidyltransferase (PHOSPHAGLYPSYN-RXN)
   glycerol-3-phosphate + generic cdp-diacylglycerol → cmp + generic l-1-phosphatidyl-glycerol-phosphate  (cytosol)
   Genes: pgsA [ACIAD0342]

2. phosphatidylglycerophosphatase (PGPPHOSPHA-RXN)
   generic l-1-phosphatidyl-glycerol-phosphate + h2o → phosphate + generic l-1-phosphatidyl-glycerol  (cytosol)
   Genes: ACIAD_RS16170 [ACIAD3574] or ACIAD_RS13285 [ACIAD2942] or ACIAD_RS02520 [ACIAD0554]

3. cardiolipin synthase (CARDIOLIPSYN-RXN)
   2 generic l-1-phosphatidyl-glycerol ⇌ glycerol + cardiolipin  (cytosol)

4. phosphatidylserine decarboxylase (PHOSPHASERDECARB-RXN)
   generic l-1-phosphatidyl-serine → generic l-1-phosphatidyl-ethanolamine + co2  (cytosol)
   Genes: asd [ACIAD3560]

5. glycerol-3-phosphate dehydrogenase (nad(p)+) (GLYC3PDEHYDROGBIOSYN-RXN)
   nadp + glycerol-3-phosphate ⇌ nadph + dihydroxy-acetone-phosphate  (cytosol)
   Genes: ACIAD_RS06050 [ACIAD1317]

Genes: pgsA, ACIAD_RS16170, ACIAD_RS13285, ACIAD_RS02520, asd, ACIAD_RS06050